Vanzacaftor calcium (USAN)
KEGG drug D12719
Also called: Vanzacaftor hemicalcium

## Properties
Formula: (C32H38N7O4S)2. Ca
Exact mass: 1272.5038
Mol weight: 1273.59

## Efficacy
CFTR modulator

## Targets
CFTR (ABCC7)

## Pathways of the targets
ABC transporters (hsa02010)
Gastric acid secretion (hsa04971)
Pancreatic secretion (hsa04972)
Bile secretion (hsa04976)

## Classification
Target-based classification of drugs > Transporters > ABC transporters > ABCC subfamily > CFTR (ABCC7)

## Comment
Treatment of cystic fibrosis
Chemical structure group: DG03278
Product (mixture): D13024<US>

## Cross-references
CAS: 2374124-50-0
PubChem: 497621132
